Olfr101 (MGI:MGI:2177484)
GO-CAM causal activity model. Organism: Mus musculus.

Annotated activities:
- Or12d12 acts causally upstream of or within G protein-coupled receptor signaling pathway [PMID 14611657]
- Or12d12 acts causally upstream of or within sensory perception of smell [PMID 14611657]
- Or12d12 has olfactory receptor activity [PMID 14611657]
Other statements:
- Or12d12 (located in membrane) [PMID 14611657]